ELP2 (SGD:S000003432)
Organism: Saccharomyces cerevisiae S288C
Type: Gene Ontology causal activity model

Annotated activities:
- ELP2 has microtubule binding [PMID 25960406]
- ELP2 acts in protein urmylation [PMID 14551258]
- ELP2 acts in tRNA wobble uridine modification [PMID 18755837]
- ELP2 acts in regulation of transcription by RNA polymerase II [PMID 11689709]
Other statements:
- ELP2 (located in cytoplasm) [PMID 12139626]
- ELP2 (located in nucleus) [PMID 12139626]
- ELP2 (part of elongator holoenzyme complex) [PMID 11689709]